EC 2.5.1.47: cysteine synthase (BRENDA) (part 7 of 14)
Reaction: O-acetyl-L-serine + hydrogen sulfide = L-cysteine + acetate

KM (continued):
- 1.25 mM for H2S; Paracoccus denitrificans [Burnell 1977]
- 1.25 mM for H2S (pH 8.0, 25°C, isoenzyme 2); Spinacia oleracea [Yamaguchi 1995]
- 1.29 mM for O-acetyl-L-serine (isoenzyme 1); Xanthium pennsylvanicum [Maruyama 1998]
- 1.3 mM for O-acetyl-L-Ser; Escherichia coli [Zhao 2006]
- 1.3 mM for O-acetyl-L-Ser (pH 7.5, 25°C, chloroplast enzyme); Spinacia oleracea [Droux 1992]
- 1.3 mM for O-acetyl-L-serine (pH 6.8, 36°C); Penicillium chrysogenum [Ostergaard 1998]
- 1.355 mM for O-acetylserine (pH 8.0, 26°C, cysteine synthase A); Spinacia oleracea [Warrilow 2000]
- 1.4 mM for O3-acetyl-L-serine (wild-type, pH 7.0, 25°C); Arabidopsis thaliana [Bonner 2005]
- 1.46 mM for hydrogen sulfide (pH 7.5, 22°C, recombinant enzyme, Lineweaver-Burke model); Leucaena leucocephala [Yafuso 2014]
- 1.5 mM for O-acetyl-L-Ser (pH 8.0, 30°C, isoenzyme 2); Citrullus lanatus subsp. vulgaris [Ikegami 1988b]
- 1.5 mM for O3-acetyl-L-serine (mutant T185A, pH 7.0, 25°C); Arabidopsis thaliana [Bonner 2005]
- 1.5 mM for O3-acetyl-L-serine (mutant T74S, pH 7.0, 25°C); Arabidopsis thaliana [Bonner 2005]
- 1.57 mM for H2S (pH 7.5, enzyme form PCS-1); Solanum tuberosum [Maruyama 2001]
- 1.6 mM for H2S (pH 7.4, 37°C, isoenzyme 2); Allochromatium vinosum [Hensel 1981]
- 1.6 mM for O3-acetyl-L-serine (mutant S75A, pH 7.0, 25°C); Arabidopsis thaliana [Bonner 2005]
- 1.6 mM for O3-acetyl-L-serine (mutant T182S, pH 7.0, 25°C); Arabidopsis thaliana [Bonner 2005]
- 1.6 mM for O3-acetyl-L-serine (mutant T185S, pH 7.0, 25°C); Arabidopsis thaliana [Bonner 2005]
- 1.6 mM for O3-acetyl-L-serine (mutant T74A, pH 7.0, 25°C); Arabidopsis thaliana [Bonner 2005]
- 1.6 mM for Sulfide (mutant S269T, pH 7.0, 25°C); Arabidopsis thaliana [Bonner 2005]
- 1.65 mM for O-acetyl-L-serine (mutant A72S, pH 8.2, 37°C); Bacillus anthracis [Devi 2017]
- 1.7 mM for Sulfide (mutant Q147A, pH 7.0, 25°C); Arabidopsis thaliana [Bonner 2005]
- 1.771 mM for O3-acetyl-L-serine (mutant W161Y, pH 7.0, 20°C); Salmonella enterica subsp. enterica serovar Typhimurium [Campanini 2003]
- 1.8 mM for O-acetyl-L-serine (recombinant enzyme, pH 7.0, 25°C); Microcystis aeruginosa [Lu 2014]
- 1.83 mM for O-acetyl-L-serine (pH 7.5, enzyme form PCS-2); Solanum tuberosum [Maruyama 2001]
- 1.85 mM for hydrogen sulfide (pH 7.5, 22°C, recombinant enzymem, Michaelis-Menten model); Leucaena leucocephala [Yafuso 2014]
- 10.2 mM for O3-acetyl-L-serine (mutant N77D, pH 7.0, 25°C); Arabidopsis thaliana [Bonner 2005]
- 14.2 mM for CN- (pH 8.5, enzyme form PCS-1); Solanum tuberosum [Maruyama 2001]
- 15 mM for O-acetyl-L-serine (pH 7.4, 37°C, isoenzyme 2); Allochromatium vinosum [Hensel 1981]
- 15 mM for O-acetyl-L-serine (wild-type, pH 7.0); Salmonella enterica subsp. enterica serovar Typhimurium [Tai 2008a]
- 15 mM for O3-acetyl-L-serine (wild type, 100 mM HEPES, pH 7.0, 50 microM 5-thio-2-nitrobenzoate (TNB), 25°C); Salmonella enterica subsp. enterica serovar Typhimurium [Tai 2008a, Tai 2008b]
- 15.1 mM for CN- (pH 8.5, enzyme form PCS-2); Solanum tuberosum [Maruyama 2001]
- 15.86 mM for O-acetyl-L-Ser (pH 7.5, 37°C); Leishmania donovani [Singh 2016]
- 16 mM for O3-acetyl-L-serine (pH 7.5, 45°C); Geobacillus stearothermophilus [Omura 2003]
- 2 mM for O-acetyl-L-Ser; Capsicum annuum [Roemer 1992]
- 2 mM for O-acetyl-L-serine (pH 7.5, 50°C); Chlamydomonas reinhardtii [Leon 1953]
- 2 mM for O3-acetyl-L-serine (mutant S75N, pH 7.0, 25°C); Arabidopsis thaliana [Bonner 2005]
- 2.05 mM for O-acetyl-L-serine (mutant E220R, pH 8.2, 37°C); Bacillus anthracis [Devi 2017]
- 2.1 mM for O-acetyl-L-Ser (formation of beta-(isoxazylin5-on-4-yl)-L-alanine); Lathyrus sativus [Ikegami 1996]
- 2.1 mM for O-acetyl-L-Ser (pH 7.5, 37°C, isoenzyme A); Arabidopsis sp. [Burandt 2002]
- 2.1 mM for O-acetyl-L-Ser (pH 8.0, 30°C, isoenzyme 1); Pisum sativum [Ikegami 1987]
- 2.17 mM for O-acetyl-L-Ser; Raphanus sativus [Tamura 1976]
- 2.3 mM for hydrogen sulfide (pH 7.5, 25°C); Oryza sativa Japonica Group [Wang 2020]
- 2.3 mM for NaN3 (pH 7.6, 25°C); Hordeum vulgare [Rosichan 1983]
- 2.3 mM for O-acetyl-L-Ser (pH 8.0, 30°C, isoenzyme 2); Pisum sativum [Ikegami 1987]
- 2.3 mM for O-acetyl-L-serine (recombinant enzyme, pH 7.0, 25°C); Microcystis aeruginosa [Lu 2014]
- 2.5 mM for 5-thio-2-nitrobenzoate (H152A mutant with 4.1fold increase compared to wild type, 100 mM MES, pH 6.5, 0.5 mM O3-acetyl-L-serine, 25°C); Salmonella enterica subsp. enterica serovar Typhimurium [Tai 2008a]
- 2.5 mM for 5-thio-2-nitrobenzoate (mutant H52A, pH 6.5); Salmonella enterica subsp. enterica serovar Typhimurium [Tai 2008a]
- 2.5 mM for H2S (pH 8.0, 25°C, isoenzyme 3); Spinacia oleracea [Yamaguchi 1995]
- 2.5 mM for O-acetyl-L-Ser (pH 8.0, 30°C); Brassica juncea [Ikegami 1988a]
- 2.6 mM for O-acetyl-L-Ser (pH 8.0, 30°C, isoenzyme 1); Citrullus lanatus subsp. vulgaris [Ikegami 1988b]
- 2.7 mM for O-acetyl-L-Ser (pH 7.5, 30°C); Paracoccus denitrificans [Burnell 1977]
- 2.9 mM for O-acetyl-L-Ser (isoenzyme 1); Rhodocyclus tenuis [Hensel 1983]
- 2.9 mM for O-acetyl-L-Ser (pH 8.0, 30°C); Spinacia oleracea [Murakoshi 1985]
- 2.99 mM for O-acetyl-L-serine (pH 7.5, enzyme form PCS-1); Solanum tuberosum [Maruyama 2001]
- 20 mM for O-acetyl-L-Ser (complex-bound enzyme); Salmonella enterica subsp. enterica serovar Typhimurium [Kredich 1971]
- 21 mM for thiosulfate (synthesis of S-sulfo-L-cysteine); Aeropyrum pernix [Mino 2003a]
- 22 mM for thiosulfate (30°C, pH 8.0); Streptomyces lavendulae [Uda 2013]
- 227 mM for O-phosphoserine (37°C, pH 7.8); Trichomonas vaginalis [Westrop 2006]
- 24 mM for O-acetyl-L-Ser (synthesis of S-sulfo-L-cysteine); Aeropyrum pernix [Mino 2003a]
- 27 mM for O-acetyl-L-Ser (pH 7.5, 25°C, enzyme bound to serine acetyltransferase); Escherichia coli [Mino 2000]
- 28 mM for O-acetyl-L-Ser (sulfhydrylation of O-acetyl-L-serine); Aeropyrum pernix [Mino 2003a]
- 3 mM for hydrogen sulfide (isoform B, pH 7.5, 25°C, Michaelis-Menten kinetics); Arabidopsis thaliana [Wirtz 2004]
- 3.1 mM for O-acetyl-L-Ser (pH 7.8, 35°C); Pisum sativum [Hock Ng 1978]
- 3.2 mM for hydrogen sulfide (isoform B, pH 7.5, 25°C, Hill equation, Hill coefficient 0.75); Arabidopsis thaliana [Wirtz 2004]
- 3.2 mM for Sulfide (mutant T74S, pH 7.0, 25°C); Arabidopsis thaliana [Bonner 2005]
- 3.5 mM for O-acetyl-L-serine (pH 7.8, 35°C); Trifolium repens [Hock Ng 1978]
- 3.5 mM for O-acetyl-L-serine (recombinant enzyme, pH 7.0, 25°C, with glutathione, GSSG); Microcystis aeruginosa [Lu 2014]
- 3.57 mM for O-acetyl-L-Ser (pH 8.0, 25°C, isoenzyme 1); Spinacia oleracea [Yamaguchi 1995]
- 3.6 mM for H2S; Salmonella enterica subsp. enterica serovar Typhimurium [Nakamura 1984]
- 3.8 mM for O-acetyl-L-Ser (formation of beta-(isoxazylin5-on-2-yl)-L-alanine); Lathyrus sativus [Ikegami 1996]
- 3.8 mM for O-acetyl-L-Ser (pH 7.5, 25°C); Oryza sativa Japonica Group [Wang 2020]
- 3.8 mM for O3-acetyl-L-serine (mutant Q147S, pH 7.0, 25°C); Arabidopsis thaliana [Bonner 2005]
- 3.9 mM for O-acetyl-L-Ser (pH 7.5, 37°C, isoenzyme C); Arabidopsis sp. [Burandt 2002]
- 3.9 mM for Sulfide (mutant T74A, pH 7.0, 25°C); Arabidopsis thaliana [Bonner 2005]
- 39.5 mM for O-acetyl-L-Ser (37°C, pH 7.8); Trichomonas vaginalis [Westrop 2006]
- 4.28 mM for O-acetyl-L-Ser (pH 7.5, 25°C, recombinant complex-bound enzyme); Arabidopsis thaliana [Droux 1998]
- 4.4 mM for O3-acetyl-L-serine (mutant Q147A, pH 7.0, 25°C); Arabidopsis thaliana [Bonner 2005]
- 4.6 mM for hydrogen sulfide (isoform C, pH 7.5, 25°C, Hill equation, Hill coefficient 1.05); Arabidopsis thaliana [Wirtz 2004]
- 4.6 mM for Sulfide (mutant S75A, pH 7.0, 25°C); Arabidopsis thaliana [Bonner 2005]
- 4.7 mM for hydrogen sulfide (isoform C, pH 7.5, 25°C, Michaelis-Menten kinetics); Arabidopsis thaliana [Wirtz 2004]
- 4.7 mM for O3-acetyl-L-serine (mutant N77A, pH 7.0, 25°C); Arabidopsis thaliana [Bonner 2005]
- 4.8 mM for O-acetyl-L-Ser (pH 7.5, 25°C, free enzyme); Escherichia coli [Mino 2000]
- 4.8 mM for O-acetyl-L-Ser (pH 7.8, 50°C); Thermus thermophilus [Mizuno 2002]
- 4.8 mM for O-acetyl-L-serine (recombinant enzyme, pH 7.0, 25°C, with glutathione, GSSG); Microcystis aeruginosa [Lu 2014]
- 5 mM for O-acetyl-L-Ser (free enzyme); Salmonella enterica subsp. enterica serovar Typhimurium [Kredich 1971, Becker 1969]
- 5 mM for O-acetyl-L-Ser (independent of sulfide concentration); Salmonella enterica subsp. enterica serovar Typhimurium [Becker 1969]
- 5 mM for O-acetyl-L-Ser (pH 7.2-7.4, 25°C); Salmonella enterica subsp. enterica serovar Typhimurium [Becker 1969]
- 5.12 mM for O-acetyl-L-Ser (pH 7.8); Saccharomyces cerevisiae [Yamagata 1974]
- 5.2 mM for H2S (pH 7.5, 50°C, isoenzyme 1 and 2); Chlamydomonas reinhardtii [Leon 1991]
- 5.2 mM for NaCN (pH 7.4, 30°C); Enterobacter sp. [Yanase 1982b]
- 5.26 mM for O-acetyl-L-Ser (pH 8.0, 25°C, isoenzyme 3); Spinacia oleracea [Yamaguchi 1995]
- 5.56 mM for O-acetyl-L-Ser (pH 8.0, 25°C, isoenzyme 2); Spinacia oleracea [Yamaguchi 1995]
- 5.6 mM for hydrogen sulfide (isoform A, pH 7.5, 25°C, Michaelis-Menten kinetics); Arabidopsis thaliana [Wirtz 2004]
- 5.7 mM for Sulfide (mutant S75N, pH 7.0, 25°C); Arabidopsis thaliana [Bonner 2005]
- 50 mM for O-acetyl-L-Ser (isoenzyme 2); Rhodocyclus tenuis [Hensel 1983]
- 6 mM for O-acetyl-L-Ser (pH 7.5, 37°C); Oryza sativa Japonica Group [Shen 2019]
- 6.18 mM for O-acetyl-L-serine (production of H2S, wild-type, pH 8.2, 37°C); Bacillus anthracis [Devi 2017]
- 6.4 mM for hydrogen sulfide (isoform A, pH 7.5, 25°C, Hill equation, Hill coefficient 0.81); Arabidopsis thaliana [Wirtz 2004]
- 6.67 mM for O-acetylhomoserine; Saccharomyces cerevisiae [Yamagata 1974]
- 6.7 mM for H2S (pH 7.4, 37°C); Lacticaseibacillus casei [Bogicevic 2012]
- 6.7-8.3 mM for O-acetyl-L-Ser (pH 7.4, 30°C, cosubstrate-dependent); Enterobacter sp. [Yanase 1982b]
- 7 mM for O3-acetyl-L-serine (37°C, pH 9.0); Corynebacterium glutamicum [Wada 2004]
- 7.1 mM for O-acetyl-L-Ser; Salmonella enterica subsp. enterica serovar Typhimurium [Nakamura 1984]
- 8.2 mM for O-acetyl-L-Ser (pH 7.6, 25°C); Hordeum vulgare [Rosichan 1983]
- 8.3 mM for O-acetyl-L-Ser (pH 8.0, 25°, isoenzyme 1'); Spinacia oleracea [Yamaguchi 1998]
- 9 mM for O-acetyl-L-Ser (isoenzyme 2); Allium tuberosum [Ikegami 1993]
- 9.01 mM for O-acetyl-L-serine (production of H2S, mutant A72S, pH 8.2, 37°C); Bacillus anthracis [Devi 2017]
- 9.6 mM for O-acetyl-L-serine (pH 7.5, 50°C, isoenzyme 1 and 2); Chlamydomonas reinhardtii [Leon 1991]

kcat:
- the B-isozyme has a turnover number 12.5fold higher than the A-isozyme; Salmonella enterica subsp. enterica serovar Typhimurium [Chattopadhyay 2007]
- wild type and mutant exhibit almost identical values for sulfide as substrate, imidazole has no effect on the activity of wild type or H152A mutant enzyme; Salmonella enterica subsp. enterica serovar Typhimurium [Tai 2008a]
- 0.01 s-1 for O3-acetyl-L-serine (turnover for mutant K120Q is decreased 56fold compared to wild type, 25°C, 100 mM HEPES, pH 7.0); Salmonella enterica subsp. enterica serovar Typhimurium [Tai 2008b]
- 0.06 s-1 for O3-acetyl-L-serine (the turnover for H152A mutant is decreased 9fold compared to the wild type, 25°C, 100 mM MES, pH 6.5); Salmonella enterica subsp. enterica serovar Typhimurium [Tai 2008a]
- 0.08 s-1 for O3-acetyl-L-serine (mutant T74A, pH 7.0, 25°C); Arabidopsis thaliana [Bonner 2005]
- 0.09 s-1 for O3-acetyl-L-serine (mutant S75N, pH 7.0, 25°C); Arabidopsis thaliana [Bonner 2005]
- 0.19 s-1 for O3-acetyl-L-serine (mutant Q147S, pH 7.0, 25°C); Arabidopsis thaliana [Bonner 2005]
- 0.22 s-1 for Sulfide (mutant Q147S, pH 7.0, 25°C); Arabidopsis thaliana [Bonner 2005]
- 0.34 s-1 for O3-acetyl-L-serine (mutant N77D, pH 7.0, 25°C); Arabidopsis thaliana [Bonner 2005]
- 0.42 s-1 for Sulfide (mutant T74A, pH 7.0, 25°C); Arabidopsis thaliana [Bonner 2005]
- 0.56 s-1 for O3-acetyl-L-serine (25°C, 100 mM HEPES, pH 7.0); Salmonella enterica subsp. enterica serovar Typhimurium [Tai 2008a]
- 0.56 s-1 for O3-acetyl-L-serine (wild type, 25°C, 100 mM HEPES, pH 7.0); Salmonella enterica subsp. enterica serovar Typhimurium [Tai 2008b]
- 0.7 s-1 for O-acetyl-L-serine (production of H2S, wild-type, pH 8.2, 37°C); Bacillus anthracis [Devi 2017]
- 0.72 s-1 for thiosulfate (30°C, pH 8.0); Streptomyces lavendulae [Uda 2013]
- 0.73 s-1 for Sulfide (mutant N77D, pH 7.0, 25°C); Arabidopsis thaliana [Bonner 2005]
- 0.9 s-1 for O-acetyl-L-serine (production of H2S, mutant A72S, pH 8.2, 37°C); Bacillus anthracis [Devi 2017]
- 1.07 s-1 for O3-acetyl-L-serine (mutant T185A, pH 7.0, 25°C); Arabidopsis thaliana [Bonner 2005]
- 1.44 s-1 for Sulfide (mutant T185A, pH 7.0, 25°C); Arabidopsis thaliana [Bonner 2005]
- 1.45 s-1 for Sulfide (mutant S75N, pH 7.0, 25°C); Arabidopsis thaliana [Bonner 2005]
- 10 s-1 for H2S (mutant Y97F, pH 8.0, 30°C); Streptomyces lavendulae [Uda 2015]
- 1055 s-1 for O3-acetyl-L-serine (mutant H157Q, pH 7.0, 25°C); Arabidopsis thaliana [Bonner 2005]
- 11 s-1 for O-acetyl-L-serine (mutant T68S, 37°C); Escherichia coli [Zocher 2007]
- 12 s-1 for H2S (wild-type, pH 8.0, 30°C); Streptomyces lavendulae [Uda 2015]
- 12 s-1 for hydrogen sulfide (30°C, pH 8.0); Streptomyces lavendulae [Uda 2013]
- 12.5 s-1 for Sulfide (mutant Q147A, pH 7.0, 25°C); Arabidopsis thaliana [Bonner 2005]
- 132 s-1 for O-acetyl-L-serine (recombinant enzyme, pH 7.0, 25°C, with DTT); Microcystis aeruginosa [Lu 2014]
- 136 s-1 for O-acetyl-L-serine (recombinant enzyme, pH 7.0, 25°C); Microcystis aeruginosa [Lu 2014]
- 140 s-1 for O-acetyl-L-serine (recombinant enzyme, pH 7.0, 25°C, with glutathione, GSSG); Microcystis aeruginosa [Lu 2014]
- 15 s-1 for H2S (mutant S121A, pH 8.0, 30°C); Streptomyces lavendulae [Uda 2015]
- 1520 s-1 for O3-acetyl-L-serine (mutant H157N, pH 7.0, 25°C); Arabidopsis thaliana [Bonner 2005]
- 153 s-1 for O-acetyl-L-Ser (37°C, pH 7.8); Trichomonas vaginalis [Westrop 2006]
- 154 s-1 for beta-chloro-L-alanine (pH 7.0, 50°C); Geobacillus stearothermophilus [Saavedra 2004]
- 155 s-1 for Sulfide (mutant N77A, pH 7.0, 25°C); Arabidopsis thaliana [Bonner 2005]
- 1600 s-1 for Sulfide (mutant T182A, pH 7.0, 25°C); Arabidopsis thaliana [Bonner 2005]
- 165 s-1 for O-phosphoserine (37°C, pH 7.8); Trichomonas vaginalis [Westrop 2006]
- 1660 s-1 for O3-acetyl-L-serine (mutant T182S, pH 7.0, 25°C); Arabidopsis thaliana [Bonner 2005]
- 1690 s-1 for Sulfide (mutant T182S, pH 7.0, 25°C); Arabidopsis thaliana [Bonner 2005]
- 1700 s-1 for Sulfide (mutant T74S, pH 7.0, 25°C); Arabidopsis thaliana [Bonner 2005]
- 1780 s-1 for O3-acetyl-L-serine (wild-type, pH 7.0, 25°C); Arabidopsis thaliana [Bonner 2005]
- 1780 s-1 for Sulfide (mutant H157Q, pH 7.0, 25°C); Arabidopsis thaliana [Bonner 2005]
- 1990 s-1 for Sulfide (mutant H157N, pH 7.0, 25°C); Arabidopsis thaliana [Bonner 2005]
- 2.43 s-1 for hydrogen sulfide (pH 7.0, 40°C); Leucaena leucocephala [Harun-Ur-Rashid 2020]
- 20.2 s-1 for Sulfide (mutant S75A, pH 7.0, 25°C); Arabidopsis thaliana [Bonner 2005]
- 202 s-1 for H2S (sulfhydrylation of O-acetyl-L-serine); Aeropyrum pernix [Mino 2003a]
- 202 s-1 for O-acetyl-L-Ser (sulfhydrylation of O-acetyl-L-serine); Aeropyrum pernix [Mino 2003a]
- 211 s-1 for O-acetyl-L-serine (recombinant enzyme, pH 7.0, 25°C); Microcystis aeruginosa [Lu 2014]
- 2170 s-1 for Sulfide (wild-type, pH 7.0, 25°C); Arabidopsis thaliana [Bonner 2005]
- 22 s-1 for H2S (mutant Y97M, pH 8.0, 30°C); Streptomyces lavendulae [Uda 2015]
- 231 s-1 for O-acetyl-L-serine (recombinant enzyme, pH 7.0, 25°C, with glutathione, GSSG); Microcystis aeruginosa [Lu 2014]
- 232 s-1 for O-acetyl-L-serine (recombinant enzyme, pH 7.0, 25°C, with DTT); Microcystis aeruginosa [Lu 2014]
- 238 s-1 for O3-acetyl-L-serine (37°C, pH 9.0); Corynebacterium glutamicum [Wada 2004]
- 24 s-1 for O-acetyl-L-Ser (synthesis of S-sulfo-L-cysteine); Aeropyrum pernix [Mino 2003a]
- 24 s-1 for O-acetyl-L-serine (wild-type, 37°C); Escherichia coli [Zocher 2007]
- 24 s-1 for thiosulfate (synthesis of S-sulfo-L-cysteine); Aeropyrum pernix [Mino 2003a]
- 26 s-1 for H2S (mutant V74T, pH 8.0, 30°C); Streptomyces lavendulae [Uda 2015]
- 29.5 s-1 for Sulfide (mutant S269A, pH 7.0, 25°C); Arabidopsis thaliana [Bonner 2005]
- 3.11 s-1 for O3-acetyl-L-serine (mutant T185S, pH 7.0, 25°C); Arabidopsis thaliana [Bonner 2005]
- 312 s-1 for O3-acetyl-L-serine (pH 7.0, 50°C); Geobacillus stearothermophilus [Saavedra 2004]
- 32.65 s-1 for hydrogen sulfide (pH 7.5, 23°C); Leucaena leucocephala [Harun-Ur-Rashid 2020]
- 32.99 s-1 for hydrogen sulfide (pH 6.5, 50°C); Mimosa pudica [Harun-Ur-Rashid 2018]
- 33.56 s-1 for O-acetyl-L-Ser (pH 6.5, 50°C); Mimosa pudica [Harun-Ur-Rashid 2018]
- 34.3 s-1 for O3-acetyl-L-serine (mutant S269A, pH 7.0, 25°C); Arabidopsis thaliana [Bonner 2005]
- 370 s-1 for Sulfide (mutant T78S, pH 7.0, 25°C); Arabidopsis thaliana [Bonner 2005]
- 4.02 s-1 for O3-acetyl-L-serine (mutant Q147A, pH 7.0, 25°C); Arabidopsis thaliana [Bonner 2005]
- 4.46 s-1 for O-acetyl-L-serine (wild-type, pH 8.2, 37°C); Bacillus anthracis [Devi 2017]
- 4.88 s-1 for O-acetyl-L-serine (mutant A72S, pH 8.2, 37°C); Bacillus anthracis [Devi 2017]
- 403 s-1 for O3-acetyl-L-serine (mutant N77A, pH 7.0, 25°C); Arabidopsis thaliana [Bonner 2005]
- 43.52 s-1 for O-acetyl-L-Ser (pH 7.5, 23°C); Leucaena leucocephala [Harun-Ur-Rashid 2020]
- 44 s-1 for H2S (mutant S121M, pH 8.0, 30°C); Streptomyces lavendulae [Uda 2015]
- 456 s-1 for O3-acetyl-L-serine (mutant T74S, pH 7.0, 25°C); Arabidopsis thaliana [Bonner 2005]
- 5.46 s-1 for O-acetyl-L-serine (mutant E220R, pH 8.2, 37°C); Bacillus anthracis [Devi 2017]
- 5.57 s-1 for Sulfide (mutant T185S, pH 7.0, 25°C); Arabidopsis thaliana [Bonner 2005]
- 51.5 s-1 for O3-acetyl-L-serine (mutant S75T, pH 7.0, 25°C); Arabidopsis thaliana [Bonner 2005]
- 537 s-1 for Sulfide (mutant T78A, pH 7.0, 25°C); Arabidopsis thaliana [Bonner 2005]
- 554 s-1 for O3-acetyl-L-serine (mutant T78A, pH 7.0, 25°C); Arabidopsis thaliana [Bonner 2005]
- 572 s-1 for O3-acetyl-L-serine (mutant S269T, pH 7.0, 25°C); Arabidopsis thaliana [Bonner 2005]
- 6.3 s-1 for H2S (at pH 7.4 and 25°C); Fusobacterium nucleatum subsp. nucleatum [Mothersole 2019]
- 6.3 s-1 for O-acetyl-L-serine (at pH 7.4 and 25°C); Fusobacterium nucleatum subsp. nucleatum [Mothersole 2019]
- 6.6 s-1 for L-Cys (37°C, pH 7.8); Trichomonas vaginalis [Westrop 2006]
- 7.16 s-1 for O3-acetyl-L-serine (mutant S75A, pH 7.0, 25°C); Arabidopsis thaliana [Bonner 2005]
- 72.83 s-1 for O-acetyl-L-Ser (pH 7.0, 40°C); Leucaena leucocephala [Harun-Ur-Rashid 2020]
- 733 s-1 for O-acetyl-L-Ser; Salmonella enterica subsp. enterica serovar Typhimurium, Escherichia coli [Kredich 1971]
- 775 s-1 for O3-acetyl-L-serine (mutant T78S, pH 7.0, 25°C); Arabidopsis thaliana [Bonner 2005]
- 82.7 s-1 for Sulfide (mutant S75T, pH 7.0, 25°C); Arabidopsis thaliana [Bonner 2005]
- 889 s-1 for O3-acetyl-L-serine (mutant T182A, pH 7.0, 25°C); Arabidopsis thaliana [Bonner 2005]
- 929 s-1 for Sulfide (mutant S269T, pH 7.0, 25°C); Arabidopsis thaliana [Bonner 2005]

kcat/KM:
- wild type and mutant exhibit almost identical values for sulfide as substrate; Salmonella enterica subsp. enterica serovar Typhimurium [Tai 2008a]
- 0.01 mM-1 s-1 for O3-acetyl-L-serine (K120Q mutant with 3.7fold decrease compared to wild type value, 100 mM MES, pH 6.5, 50 microM 5-thio-2-nitrobenzoate (TNB), 25°C); Salmonella enterica subsp. enterica serovar Typhimurium [Tai 2008b]
- 0.0219 mM-1 s-1 for 5-thio-2-nitrobenzoate (H152A mutant with 43fold decrease compared to wild type, 100 mM MES, pH 6.5, 0.5 mM O3-acetyl-L-serine, 25°C); Salmonella enterica subsp. enterica serovar Typhimurium [Tai 2008a]
- 0.033 mM-1 s-1 for thiosulfate (30°C, pH 8.0); Streptomyces lavendulae [Uda 2013]
- 0.037 mM-1 s-1 for O3-acetyl-L-serine (wild type, 100 mM HEPES, pH 7.0, 50 microM 5-thio-2-nitrobenzoate (TNB), 25°C); Salmonella enterica subsp. enterica serovar Typhimurium [Tai 2008a, Tai 2008b]
- 0.1 mM-1 s-1 for O-acetyl-L-serine (production of H2S, mutant A72S, pH 8.2, 37°C); Bacillus anthracis [Devi 2017]
- 0.11 mM-1 s-1 for O-acetyl-L-serine (production of H2S, wild-type, pH 8.2, 37°C); Bacillus anthracis [Devi 2017]
- 0.14 mM-1 s-1 for O-acetyl-L-serine (30°C, pH 8.0, cosubstrate: hydrogen sulfide); Streptomyces lavendulae [Uda 2013]
- 0.141 mM-1 s-1 for 5-thio-2-nitrobenzoate (K120Q mutant with 6.7fold decrease compared to wild type value, 100 mM MES, pH 6.5, 0.5 mM O3-acetyl-L-serine, 25°C); Salmonella enterica subsp. enterica serovar Typhimurium [Tai 2008b]
- 0.15 mM-1 s-1 for O-acetyl-L-serine (mutant F143D); Escherichia coli [Ozaki 2009]
- 0.19 mM-1 s-1 for L-homocysteine (30°C, pH 8.0); Streptomyces lavendulae [Uda 2013]
- 0.38 mM-1 s-1 for O-acetyl-L-serine (mutant F143S); Escherichia coli [Ozaki 2009]
- 0.51 mM-1 s-1 for O3-acetyl-L-serine (H152A mutant with 14fold increase compared to wild type, 100 mM MES, pH 6.5, 50 microM 5-thio-2-nitrobenzoate (TNB), 25°C); Salmonella enterica subsp. enterica serovar Typhimurium [Tai 2008a]
- 0.95 mM-1 s-1 for 5-thio-2-nitrobenzoate (wild type, 100 mM HEPES, pH 7.0, 0.5 mM O3-acetyl-L-serine, 25°C); Salmonella enterica subsp. enterica serovar Typhimurium [Tai 2008a, Tai 2008b]
- 0.95 mM-1 s-1 for O-acetyl-L-serine (mutant F143A); Escherichia coli [Ozaki 2009]
- 10.56 mM-1 s-1 for L-homocysteine (wild-type, production of H2S, pH 8.2, 37°C); Bacillus anthracis [Devi 2017]
- 100 mM-1 s-1 for H2S (wild-type, pH 8.0, 30°C); Streptomyces lavendulae [Uda 2015]
- 100 mM-1 s-1 for hydrogen sulfide (30°C, pH 8.0); Streptomyces lavendulae [Uda 2013]
- 130.9 mM-1 s-1 for hydrogen sulfide (pH 6.5, 50°C); Mimosa pudica [Harun-Ur-Rashid 2018]
- 136 mM-1 s-1 for O-acetyl-L-serine (recombinant enzyme, pH 7.0, 25°C, with DTT); Microcystis aeruginosa [Lu 2014]
- 140 mM-1 s-1 for H2S (mutant Y97F, pH 8.0, 30°C); Streptomyces lavendulae [Uda 2015]
- 15 mM-1 s-1 for O-acetyl-L-serine (at pH 7.4 and 25°C); Fusobacterium nucleatum subsp. nucleatum [Mothersole 2019]
- 15 mM-1 s-1 for O-acetyl-L-serine (wild-type); Escherichia coli [Ozaki 2009]
- 160 mM-1 s-1 for H2S (mutant S121A, pH 8.0, 30°C); Streptomyces lavendulae [Uda 2015]
- 190 mM-1 s-1 for H2S (mutant V74T, pH 8.0, 30°C); Streptomyces lavendulae [Uda 2015]
- 2.67 mM-1 s-1 for O-acetyl-L-serine (mutant E220R, pH 8.2, 37°C); Bacillus anthracis [Devi 2017]
- 2.96 mM-1 s-1 for O-acetyl-L-serine (mutant A72S, pH 8.2, 37°C); Bacillus anthracis [Devi 2017]
- 211 mM-1 s-1 for O-acetyl-L-Ser (pH 6.5, 50°C); Mimosa pudica [Harun-Ur-Rashid 2018]
- 219 mM-1 s-1 for O-acetyl-L-serine (recombinant enzyme, pH 7.0, 25°C, with DTT); Microcystis aeruginosa [Lu 2014]
- 220 mM-1 s-1 for H2S (mutant S121M, pH 8.0, 30°C); Streptomyces lavendulae [Uda 2015]
- 260 mM-1 s-1 for H2S (mutant Y97M, pH 8.0, 30°C); Streptomyces lavendulae [Uda 2015]
- 3.82 mM-1 s-1 for O-acetyl-L-serine (wild-type, pH 8.2, 37°C); Bacillus anthracis [Devi 2017]
- 39.8 mM-1 s-1 for O-acetyl-L-serine (recombinant enzyme, pH 7.0, 25°C, with glutathione, GSSG); Microcystis aeruginosa [Lu 2014]
- 40 mM-1 s-1 for H2S (at pH 7.4 and 25°C); Fusobacterium nucleatum subsp. nucleatum [Mothersole 2019]
- 48.1 mM-1 s-1 for O-acetyl-L-serine (recombinant enzyme, pH 7.0, 25°C, with glutathione, GSSG); Microcystis aeruginosa [Lu 2014]
- 76.5 mM-1 s-1 for O-acetyl-L-serine (recombinant enzyme, pH 7.0, 25°C); Microcystis aeruginosa [Lu 2014]
- 91.3 mM-1 s-1 for O-acetyl-L-serine (recombinant enzyme, pH 7.0, 25°C); Microcystis aeruginosa [Lu 2014]

References:
[Burnell 1977] Burnell, J.N.; Whatley, F.R. Sulphur metabolism in Paracoccus denitrificans. Purification, properties and regulation of serine transacetylase, O-acetylserine sulphydrylase and beta-cystathionase (1977), Biochim. Biophys. Acta, 481, 246-265.
[Maruyama 1998] Maruyama, A.; Ishizawa, K.; Takagi, T.; Esashi, Y. Cytosolic beta-cyanoalanine synthase activity attributed to cysteine synthases in cocklebur seeds. Purification and characterization of cytosolic cysteine synthases (1998), Plant Cell Physiol., 39, 671-680.
[Droux 1998] Droux, M.; Ruffet, M.L.; Douce, R.; Job, D. Interactions between serine acetyltransferase and O-acetylserine (thiol) lyase in higher plants. Structural and kinetic properties of the free and bound enzymes (1998), Eur. J. Biochem., 255, 235-245.
[Kredich 1971] Kredich, N.M.; Becker, M.A. Cysteine biosynthesis: serine transacetylase and O-acetylserine sulfhydrylase (1971), Methods Enzymol., 17 B, 459-470.
[Becker 1969] Becker, M.A.; Kredich, N.M.; Tomkins, G.M. The purification and characterization of O-acetylserine sulfhydrylase-A from Salmonella typhimurium (1969), J. Biol. Chem., 244, 2418-2427.
[Yamagata 1974] Yamagata, S.; Takeshima, K.; Naiki, N. Evidence for the identity of O-acetylserine sulfhydrylase with O-acetylhomoserine sulfhydrylase in yeast (1974), J. Biochem., 75, 1221-1229.
[Tamura 1976] Tamura, G.; Iwasawa, T.; Masada, M.; Fukushima, K. Some properties of cysteine synthase from radish roots (1976), Agric. Biol. Chem., 40, 637-638.
[Hock Ng 1978] Hock Ng, B.; Anderson, J.W. Chloroplast cysteine synthases of Trifolium repens and Pisum sativum (1978), Biochemistry, 17, 879-885.
[Hensel 1981] Hensel, G.; Trueper, H.G. O-acetylserine sulfhydrylase and S-sulfocysteine synthase activities of Chromatium vinosum (1981), Arch. Microbiol., 130, 228-233.
[Yanase 1982b] Yanase, H.; Sakai, T.; Tonomura, K. Some properties of a beta-cyanoalanine-forming enzyme of Enterobacter sp. 10-1 (1982), Agric. Biol. Chem., 46, 363-369.
[Hensel 1983] Hensel, G.; Trueper, H.G. O-Acetylserine sulfhydrylase and S-sulfocysteine synthase activities of Rhodospirillum tenue (1983), Arch. Microbiol., 134, 227-232.
[Rosichan 1983] Rosichan, J.L.; Blake, N.; Stallard, R.; Owais, W.M.; Kleinhofs, A.; Nilan, R.A. O-acetylserine (thiol)-lyase from barley converts sodium azide to a mutagenic metabolite (1983), Biochim. Biophys. Acta, 748, 367-373.
[Nakamura 1984] Nakamura, T.; Iwahashi, A.; Eguchi, Y. Enzymatic proof for the identity of the S-sulfocysteine synthase and cysteine synthase B of Salmonella typhimurium (1984), J. Bacteriol., 158, 1122-1127.
[Murakoshi 1985] Murakoshi, I.; Ikegami, F.; Kaneko, M. Purification and properties of cysteine synthase from Spinacia oleracea (1985), Phytochemistry, 24, 1907-1911.
[Ikegami 1988a] Ikegami, F.; Kaneko, M.; Kobori, M.; Murakoshi, I. Purification and characterization of cysteine synthase from Brassica juncea (1988), Phytochemistry, 27, 3379-3383.
[Ikegami 1988b] Ikegami, F.; Kaneko, M.; Kamiyama, H.; Murakoshi, I. Purification and characterization of cysteine synthases from Citrullus vulgaris (1988), Phytochemistry, 27, 697-701.
[Ikegami 1987] Ikegami, F.; Kaneko, M.; Lambein, F.; Kuo, Y.H.; Murakoshi, I. Difference between uracilylalanine synthases and cysteine synthases in Pisum sativum (1987), Phytochemistry, 26, 2699-2704.
[Leon 1953] Leon, J.; Romero, L.C.; Galvan, F.; Vega, J.M. Purification and physicochemical characterization of O-acetyl-L-serine sulfhydrylase from Chlamydomonas reinhardtii (1953), Plant Sci., 53, 93-99.
[Ostergaard 1998] Ostergaard, S.; Theilgaard, H.B.A.; Nielsen, J. Identification and purification of O-acetyl-L-serine sulphhydrylase in Penicillium chrysogenum (1998), Appl. Microbiol. Biotechnol., 50, 663-668.
[Yamaguchi 1995] Yamaguchi, T.; Masada, M. Comparative studies on cysteine synthase isozymes from spinach leaves (1995), Biochim. Biophys. Acta, 1251, 91-98.
[Ikegami 1993] Ikegami, F.; Itagaki, S.; Murakoshi, I. Purification and characterization of two forms of cysteine synthase from Allium tuberosum (1993), Phytochemistry, 32, 31-34.
[Leon 1991] Leon, J.; Vega, J.M. Separation and regulatory properties of O-acetyl-L-serine sulfhydrylase isoenzymes from Chlamydomonas reinhardtii (1991), Plant Physiol. Biochem., 29, 595-599.
[Roemer 1992] Roemer, S.; d'Harlingue, A.; Camara, B.; Schantz, R.; Kuntz, M. Cysteine synthase from Capsicum annuum chromoplasts. Characterization and cDNA cloning of an up-regulated enzyme during fruit development (1992), J. Biol. Chem., 267, 17966-17970.
[Yamaguchi 1998] Yamaguchi, T.; Zhu, X.; Masada, M. Purification and characterization of a novel cysteine synthase isozyme from spinach hydrated seeds (1998), Biosci. Biotechnol. Biochem., 62, 501-507.
[Droux 1992] Droux, M.; Martin, J.; Sajus, P.; Douce, R. Purification and characterization of O-acetylserine (thiol) lyase from spinach chloroplasts (1992), Arch. Biochem. Biophys., 295, 379-390.
[Ikegami 1996] Ikegami, F.; Kamiya, M.; Kuo, Y.H.; Lambein, F.; Murakoshi, I. Enzymatic synthesis of two isoxazolylalanine isomers by cysteine synthases in Lathyrus species (1996), Biol. Pharm. Bull., 19, 1214-1215.
[Warrilow 2000] Warrilow, A.G.S.; Hawkesford, M.J. Cysteine synthase (O-acetylserine (thiol) lyase) substrate specificities classify the mitochondrial isoform as a cyanoalanine synthase (2000), J. Exp. Bot., 51, 985-993.
[Mino 2000] Mino, K.; Yamanoue, T.; Sakiyama, T.; Eisaki, N.; Matsuyama, A.; Nakanishi, K. Effects of bienzyme complex formation of cysteine synthetase from Escherichia coli on some properties and kinetics (2000), Biosci. Biotechnol. Biochem., 64, 1628-1640.
[Mizuno 2002] Mizuno, Y.; Miyashita, Y.; Yamagata, S.; Iwama, T.; Akamatsu, T. Cysteine synthase of an extremely thermophilic bacterium, Thermus thermophilus HB8 (2002), Biosci. Biotechnol. Biochem., 66, 549-557.
[Mino 2003a] Mino, K.; Ishikawa, K. Characterization of a novel thermostable O-acetylserine sulfhydrylase from Aeropyrum pernix K1 (2003), J. Bacteriol., 185, 2277-2284.
[Burandt 2002] Burandt, P.; Schmidt, A.; Papenbrock, J. Three O-acetyl-L-serine(thiol)lyase isoenzymes from Arabidopsis catalyse cysteine synthesis and cysteine desulfuration at different pH values (2002), J. Plant Physiol., 159, 111-119.
[Maruyama 2001] Maruyama, A.; Saito, K.; Ishizawa, K. beta-Cyanoalanine synthase and cysteine synthase from potato: molecular cloning, biochemical characterization, and spatial and hormonal regulation (2001), Plant Mol. Biol., 46, 749-760.
[Omura 2003] Omura, H.; Kuroda, M.; Kobayashi, M.; Shimizu, S.; Yoshida, T.; Nagasawa, T. Purification, characterization and gene cloning of thermostable O-acetyl-L-serine sulfhydrylase forming b-cyano-L-alanine (2003), J. Biosci. Bioeng., 95, 470-475.
[Saavedra 2004] Saavedra, C.P.; Encinas, M.V.; Araya, M.A.; Perez, J.M.; Tantalean, J.C.; Fuentes, D.E.; Calderon, I.L.; Pichuantes, S.E.; Vasquez, C.C. Biochemical characterization of a thermostable cysteine synthase from Geobacillus stearothermophilus V (2004), Biochimie, 86, 481-485.
[Wada 2004] Wada, M.; Awano, N.; Yamazawa, H.; Takagi, H.; Nakamori, S. Purification and characterization of O-acetylserine sulfhydrylase of Corynebacterium glutamicum (2004), Biosci. Biotechnol. Biochem., 68, 1581-1583.
[Campanini 2003] Campanini, B.; Raboni, S.; Vaccari, S.; Zhang, L.; Cook, P.F.; Hazlett, T.L.; Mozzarelli, A.; Bettati, S. Surface-exposed tryptophan residues are essential for O-acetylserine sulfhydrylase structure, function, and stability (2003), J. Biol. Chem., 278, 37511-37519.
[Bonner 2005] Bonner, E.R.; Cahoon, R.E.; Knapke, S.M.; Jez, J.M. Molecular basis of cysteine biosynthesis in plants: Structural and functional analysis of O-acetylserine sulfhydrylase from Arabidopsis thaliana (2005), J. Biol. Chem., 280, 38803-38813.
[Wirtz 2004] Wirtz, M.; Droux, M.; Hell, R. O-acetylserine (thiol) lyase: an enigmatic enzyme of plant cysteine biosynthesis revisited in Arabidopsis thaliana (2004), J. Exp. Bot., 55, 1785-1798.
[Chattopadhyay 2007] Chattopadhyay, A.; Meier, M.; Ivaninskii, S.; Burkhard, P.; Speroni, F.; Campanini, B.; Bettati, S.; Mozzarelli, A.; Rabeh, W.M.; Li, L.; Cook, P.F. Structure, mechanism, and conformational dynamics of O-acetylserine sulfhydrylase from Salmonella typhimurium: comparison of A and B isozymes (2007), Biochemistry, 46, 8315-8330.
[Westrop 2006] Westrop, G.D.; Goodall, G.; Mottram, J.C.; Coombs, G.H. Cysteine biosynthesis in Trichomonas vaginalis involves cysteine synthase utilizing O-phosphoserine (2006), J. Biol. Chem., 281, 25062-25075.
[Zhao 2006] Zhao, C.; Kumada, Y.; Imanaka, H.; Imamura, K.; Nakanishi, K. Cloning, overexpression, purification, and characterization of O-acetylserine sulfhydrylase-B from Escherichia coli (2006), Protein Expr. Purif., 47, 607-613.
[Tai 2008a] Tai, C.H.; Rabeh, W.M.; Guan, R.; Schnackerz, K.D.; Cook, P.F. Role of histidine-152 in cofactor orientation in the PLP-dependent O-acetylserine sulfhydrylase reaction (2008), Arch. Biochem. Biophys., 472, 115-125.
[Tai 2008b] Tai, C.H.; Rabeh, W.M.; Guan, R.; Schnackerz, K.D.; Cook, P.F. Effect of mutation of lysine-120, located at the entry to the active site of O-acetylserine sulfhydrylase-A from Salmonella typhimurium (2008), Biochim. Biophys. Acta, 1784, 629-637.
[Zocher 2007] Zocher, G.; Wiesand, U.; Schulz, G.E. High resolution structure and catalysis of O-acetylserine sulfhydrylase isozyme B from Escherichia coli (2007), FEBS J., 274, 5382-5389.
[Ozaki 2009] Ozaki, S.; Nakahara, A.; Sakaguchi, C. Mutagenesis of Gln-142 and Phe-143 of O-acetylserine sulfhydrylase (2009), J. Biochem. Mol. Biol. Biophys., 4, 117-124.
[Uda 2013] Uda, N.; Matoba, Y.; Kumagai, T.; Oda, K.; Noda, M.; Sugiyama, M . Establishment of an in vitro D-cycloserine-synthesizing system by using O-ureido-L-serine synthase and D-cycloserine synthetase found in the biosynthetic pathway (2013), Antimicrob. Agents Chemother., 57, 2603-2612.
[Bogicevic 2012] Bogicevic, B.; Berthoud, H.; Portmann, R.; Meile, L.; Irmler, S. CysK from Lactobacillus casei encodes a protein with O-acetylserine sulfhydrylase and cysteine desulfurization activity (2012), Appl. Microbiol. Biotechnol., 94, 1209-1220.
[Yafuso 2014] Yafuso, J.T.; Negi, V.S.; Bingham, J.P.; Borthakur, D. An O-acetylserine (thiol) lyase from Leucaena leucocephala is a cysteine synthase but not a mimosine synthase (2014), Appl. Biochem. Biotechnol., 173, 1157-1168.
[Lu 2014] Lu, M.; Xu, B.Y.; Zhou, K.; Cheng, W.; Jiang, Y.L.; Chen, Y.; Zhou, C.Z. Structural and biochemical analyses of Microcystis aeruginosa O-acetylserine sulfhydrylases reveal a negative feedback regulation of cysteine biosynthesis (2014), Biochim. Biophys. Acta, 1844, 308-315.
[Uda 2015] Uda, N.; Matoba, Y.; Oda, K.; Kumagai, T.; Sugiyama, M. The structural and mutational analyses of O-ureido-L-serine synthase necessary for D-cycloserine biosynthesis (2015), FEBS J., 282, 3929-3944.
[Devi 2017] Devi, S.; Abdul Rehman, S.A.; Tarique, K.F.; Gourinath, S. Structural characterization and functional analysis of cystathionine beta-synthase an enzyme involved in the reverse transsulfuration pathway of Bacillus anthracis (2017), FEBS J., 284, 3862-3880 .
[Mothersole 2019] Mothersole, R.; Wolthers, K. Structural and kinetic insight into the biosynthesis of H2S and L-lanthionine from L-cysteine by a pyridoxal L-phosphate-dependent enzyme from Fusobacterium nucleatum (2019), Biochemistry, 58, 3592-3603 .
[Singh 2016] Singh, K.; Singh, K.P.; Equbal, A.; Suman, S.S.; Zaidi, A.; Garg, G.; Pandey, K.; Das, P.; Ali, V. Interaction between cysteine synthase and serine O-acetyltransferase proteins and their stage specific expression in Leishmania donovani (2016), Biochimie, 131, 29-44 .
[Wang 2020] Wang, C.; Zheng, L.; Tang, Z.; Sun, S.; Ma, J.F.; Huang, X.Y.; Zhao, F.J. OASTL-A1 functions as a cytosolic cysteine synthase and affects arsenic tolerance in rice (2020), J. Exp. Bot., 71, 3678-3689 .
[Harun-Ur-Rashid 2018] Harun-Ur-Rashid, M.H.; Iwasaki, H.; Oogai, S.; Fukuta, M.; Parveen, S.; Hossain, M.A.; Anai, T.; Oku, H. Molecular characterization of cytosolic cysteine synthase in Mimosa pudica (2018), J. Plant Res., 131, 319-329 .
[Harun-Ur-Rashid 2020] Harun-Ur-Rashid, M.; Oogai, S.; Parveen, S.; Inafuku, M.; Iwasaki, H.; Fukuta, M.; Amzad Hossain, M.; Oku, H. Molecular cloning of putative chloroplastic cysteine synthase in Leucaena leucocephala (2020), J. Plant Res., 133, 95-108 .
[Shen 2019] Shen, J.; Su, Y.; Zhou, C.; Zhang, F.; Zhou, H.; Liu, X.; Wu, D.; Yin, X.; Xie, Y.; Yuan, X. A putative rice l-cysteine desulfhydrase encodes a true L-cysteine synthase that regulates plant cadmium tolerance (2019), Plant Growth Regul., 89, 217-226 .